Organism: Homo sapiens
Source: UniProt keyword, keyword

Members (18):
- ADAM15, ADAMTS14, ADAMTS2, MMP1, MMP10, MMP11, MMP13, MMP16, MMP19, MMP2, MMP26, MMP27, MMP3, MMP7, MMP8, MMP9, PEPD, PRTN3

Category: Collagen degradation